biotin-carboxyl carrier protein assembly

Organism: Mus musculus
Source: MouseCyc (gene list; steps from MetaCyc)

Identifier: PWY0-1264
Synonyms: BCCP assembly
Pathway class: Fatty Acid and Lipid Biosynthesis
Linked pathways: acetyl-CoA -> pyruvate decarboxylation to acetyl CoA I; malonyl-CoA -> fatty acid biosynthesis initiation (type II)
Expected taxonomic range: Archaea; Eukaryota; Bacteria
References: PMID 15749055, 8772169, 7909542, 2896195, 8366018, 8102604

Summary (from the reference record of this pathway):
General Background

Biotin-dependent carboxylases constitute a group of enzymes with many common features in structure and mechanism [Wood77]. These enzymes have been identified in prokaryotic and eukaryotic organisms. Some members of this family include acetyl-CoA carboxylase, propionyl-CoA carboxylase, pyruvate decarboxylase and the Propionibacterium freudenreichii transcarboxylase [PMID 8366018]. These enzymes are involved in various metabolic reactions such as lipogenesis, gluconeogenesis, and amino acid metabolism. Another group of bioin-dependent enzymes are the decarboxylases mediating sodium transport [PMID 2896195] (for an example, see biotin-dependent malonate decarboxylase from Malonomonas rubra).

The different biotin-dependent enzymes have different architectures in different organisms. For example, eukaryotic acetyl-CoA carboxylases contain three functional modules in one large polypeptide (biotin carboxylase/biotin-carboxyl-carrier protein/carboxyltransferase), eukaryotic propionyl-CoA-carboxylases and bifunctional acetyl/propionyl-CoA carboxylases of Mycobacteria are composed of a coupled biotin carboxylase/biotin-carboxyl-carrier protein polypeptide and separate carboxyltransferase proteins, while all the subunits of Escherichia coli acetyl-CoA carboxylase exist as single proteins [PMID 8102604, 7909542, 8772169].

About This Pathway

The enzyme acetyl-CoA carboxylase is one of the key enzymes in the biosynthesis of fatty acids (see superpathway of fatty acid biosynthesis initiation (E. coli)). The Escherichia coli K-12 enzyme complex is composed of two catalytic units and one carrier protein, encoded by four different genes. The catalytic units are biotin carboxylase (BC), a homodimer encoded by the accC gene, and acetyl-CoA carboxylase (ACCT), an α2β2 tetramer, encoded by the accA and accD genes. The carrier protein is the biotin carboxyl carrier protein (BCCP), a homodimer encoded by the accB gene.

The BCCP monomer is biotinylated by the enzyme biotin-[acetyl-CoA-carboxylase] ligase. Following dimerization of the biotinylated monomers, biotin carboxylase (BC) catalyzes the addition of CO2 to the carrier protein dimer, forming a carboxylated-biotinylated [BCCP dimer] (carboxy-BCCP). a carboxylated-biotinylated [BCCP dimer] in turn is the substrate for ACCT, which transfers the carboxy group to acetyl-CoA, resulting in the formation of malonyl-CoA and the regeneration of biotin carboxyl carrier protein (dimer). Both biotinylation and carboxylation of the carrier protein require ATP, while the last step, transfer of the carboxy group to acetyl-CoA, does not [PMID 15749055].

The pathway has been summarized by the EC reaction 6.4.1.2, as follows:

ATP + acetyl-CoA + hydrogen carbonate → malonyl-CoA + ADP + phosphate + H+

Reactions in order:
1. a [biotin carboxyl-carrier protein]-L-lysine + biotin + ATP => diphosphate + AMP + a [biotin carboxyl-carrier protein]-N6-biotinyl-L-lysine + H+ (EC 6.3.4.15; BIOTINLIG-RXN)
2. 2 [biotin carboxyl-carrier protein]-N6-biotinyl-L-lysine => a [biotin carboxyl-carrier-protein dimer]-N6-biotinyl-L-lysine (RXN-7101; spontaneous)
3. a [biotin carboxyl-carrier-protein dimer]-N6-biotinyl-L-lysine + hydrogen carbonate + ATP => phosphate + a [carboxyl-carrier protein dimer]-N6-carboxybiotinyl-L-lysine + ADP + H+ (EC 6.3.4.14; BIOTIN-CARBOXYL-RXN)
   follows step 4
4. acetyl-CoA + a [carboxyl-carrier protein dimer]-N6-carboxybiotinyl-L-lysine => malonyl-CoA + a [biotin carboxyl-carrier-protein dimer]-N6-biotinyl-L-lysine (EC 2.1.3.15; RXN0-5055)

Genes (3): Hlcs, Acaca, Acacb
